MNXR202671: reaction in the MetaNetX namespace

Reaction: (2S)-2-hydroxy-2-methyl-3,3-dimethylbutanenitrile = 3,3-dimethylbutan-2-one + hydrogen cyanide
Mass and charge balanced.
Compounds:
- (2S)-2-hydroxy-2-methyl-3,3-dimethylbutanenitrile (MNXM1379835; chebi:197350), C7H13NO, charge 0, SMILES CC(C)(C)[C@](C)(O)C#N
- 3,3-dimethylbutan-2-one (MNXM481942; chebi:197349), C6H12O, charge 0, SMILES CC(=O)C(C)(C)C
- hydrogen cyanide (MNXM727657; chebi:18407), CHN, charge 0, SMILES [H]C#N

The same reaction in each source database:
- Rhea 77491: 3,3-dimethylbutan-2-one + hydrogen cyanide = (2S)-2-hydroxy-2-methyl-3,3-dimethylbutanenitrile
